Data on one enzyme class from the literature (BRENDA) (part 2 of 9)
Reaction: Hydrolysis of (1->4)-beta-D-glucosidic linkages in cellulose and cellotetraose, releasing cellobiose from the non-reducing ends of the chains

Reaction and mechanism:
- 2 cellohexaose + 2 H2O = 2 cellotriose + cellotetraose + cellobiose (exocellulase Cel6B acts by an inverting hydrolysis mechanism, that involves a proton-transferring network to carry out the catalytic base function); Thermobifida fusca [Vuong 2009b]
- 2 cellohexaose + 2 H2O = 2 cellotriose + cellotetraose + cellobiose (progressivity and reaction mechanism of Cel7A); Trichoderma reesei [Kipper 2005]

Natural substrates and products:
- cellulose + H2O -> ?; Acetivibrio thermocellus [Brunecky 2012]
- cellulose + H2O -> ? (cellobiohydrolases act from one end of a cellulose chain and processively cleave off cellobiose as the main product. Processivity and synergism are important properties of cellulases, particularly for hydrolysis of crystalline substrates); Thermobifida fusca [Vuong 2009a]
- cellulose + H2O -> beta-cellobiose + ?; Trichoderma reesei, Trichoderma reesei RUT C30 [Juhasz 2005]
- cellulose + H2O -> cellobiose + ?; Trichoderma reesei, Trichoderma reesei QM9414, Thermobifida fusca, Thermochaetoides thermophila, Humicola insolens [Kipper 2005, Vuong 2009b, Thompson 2012, Wu 2013a, Ghattyvenkatakrishna 2013, Wu 2013b, Sandgren 2013]
- cellulose + H2O -> cellobiose + ? (cellulolytic enzyme); Cellulomonas fimi [Duncan 2005]
- cellulose + H2O -> cellobiose + ? (the enzyme acts on nonreducing end of cellulose); Streptomyces coelicolor [Lee 2018]

Substrates and products:
- 4-nitrophenyl beta-D-glucopyranoside is not a substrate; Caldicellulosiruptor saccharolyticus [Park 2011]
- Cel5A treated cellulose is no longer a substrate for Cel6A or Cel7A; Trichoderma reesei, Trichoderma reesei QM9414 [Kipper 2005]
- Cel6A hydrolyzes cellulose chain from the nonreducing end, while the binding module (CBMCel6A) is likely binding to the reducing end; Trichoderma reesei [Guo 2013]
- TTCBH6B is active against shorter oligosaccharides rather than polysaccharides; Thermothielavioides terrestris [Woon 2016b]
- binding constant to crystalline cellulose nanowhiskers is about 1000000 per M for Cel6A. For Avicel, lower binding constants are observed, and weak binding to phosphoric acid swollen cellulose. No binding of cellooligosaccharides of less than two glucose units; Trichoderma reesei [Guo 2013]
- cellobiose slightly; Trichoderma reesei [Nummi 1983]
- compared to cellobiohydrolase Cel7A, cellobiohydrolase Cel6A is catalytically more efficient but less capable of attacking a broad range of structurally distinct sites on the cellulose surface; Trichoderma reesei [Christensen 2018]
- comparison of activities on chitosan by cellobiohydrolases, chitosanases, and lysozyme, oligomer pattern, overview. The different enzymes produce chito-oligosaccharides (COSs) with varying acetylation, NMR spectrometric analysis; Trichoderma reesei, Trichoderma reesei NRRL 11460, Trichoderma reesei BCRC 32924, Trichoderma reesei ATCC 56765, Trichoderma reesei RUT C-30 [Tegl 2016]
- comparison of activities on chitosan by cellobiohydrolases, chitosanases, and lysozyme, oligomer pattern, overview. The different enzymes produce chito-oligosaccharides (COSs) with varying acetylation, NMR spectrometric analysis. The preferred cleavage site of enzyme CBH is between GlcN and GlcN; Trichoderma longibrachiatum, Trichoderma longibrachiatum ATCC 18648 [Tegl 2016]
- does not hydrolyze carboxymethylcellulose; Talaromyces purpureogenus, Talaromyces purpureogenus KJS506 [Lee 2011]
- enzyme degrades highly ordered crystalline forms of cellulose, i.e., cotton, microcrystalline cellulose, and Whatman CCAI cellulose, more readily than soluble polysaccharides such as lichenan, glucan, xylan and carboxymethylcellulose; Thermochaetoides thermophila [Ganju 1989]
- has a multi domain structure composed of a cellulose-binding domain, a Ser/Thr/Pro-rich linker, and a catalytic domain belonging to family 6 of glycosyl hydrolases, from the N-terminus; Irpex lacteus, Irpex lacteus MC-2 [Toda 2008]
- hydrolyses internal glucosidic linkages of beta-1,3, 1,4-D-glucan; Irpex lacteus [Kanda 1988]
- no activity on oat spelt xylan, carboxymethylcellulose, xylobiose, cellobiose, 4-nitrophenyl-cellobiose, and 4-nitrophenyl derivatives of other disaccharides, overview; Trichoderma reesei [Gao 2010]
- no activity on oat spelt xylan, carboxymethylcellulose, xylobiose, cellobiose, and 4-nitrophenyl derivatives of other disaccharides, overview; Trichoderma reesei [Gao 2010]
- no activity with 4-methylumbelliferyl beta-D-lactopyranoside or 4-methylumbelliferyl beta-D-cellobioside; Aspergillus nidulans, Aspergillus nidulans ATCC 38163 [Gavlighi 2013]
- no activity with cellotriose, alpha-cellulose, cellobiose, and raffinose. The enzyme completely lacks chromogenic activity on the 4-nitrophenyl cellodextrins from 4-nitrophenyl glucoside to 4-nitrophenyl cellobioside; Streptomyces coelicolor, Streptomyces coelicolor A(3) [Lee 2018]
- no activity with cellotriose, and cellotetraose; Fomitopsis pinicola, Fomitopsis pinicola KMJ812 [Shin 2010]
- no detectable activity on laminarin, 4-nitrophenyl-beta-D-glucopyranoside, oat spelt xylan, and birch wood xylan; Neocallimastix patriciarum, Neocallimastix patriciarum J11 [Wang 2013]
- no hydrolysis of a soluble cellulose derivative and barley (1-3),(1-4)-beta-D-glucan; Rasamsonia emersonii [Tuohy 2002]
- no substrates: Avicel, cotton, cellulose powder. Enzyme splits off strictly cellobiose units from the nonreducing end of the cellulose chain with an exowise mechanism; Aspergillus ficuum [Hayashida 1988]
- no substrates: avicel, 4-methylumbelliferyl beta-D-cellobioside, 4-nitrophenyl beta-D-cellobioside, 4-nitrophenyl beta-D-lactopyranoside; Thermothielavioides terrestris, Thermothielavioides terrestris ATCC 3808 [Woon 2016a]
- no substrates: avicel, soluble oat spelt xylan, Pachyman, 4-nitrophenyl-beta-D-cellobioside, 4-nitrophenyl-beta-D-galactopyranoside; Orpinomyces sp., Orpinomyces sp. Y102 [Chen 2014]
- not: cellobiose; Thermothelomyces heterothallicus, Irpex lacteus, Fibrobacter succinogenes [Fracheboud 1989, Kanda 1988, Huang 1987]
- substrate specificity, overview; Phanerodontia chrysosporium [Howard 2005b]
- the enzyme completely lacks chromogenic activity on the 4-nitrophenyl-cellodextrins from 4-nitrophenyl glucoside to 4-nitrophenyl cellobioside; Streptomyces coelicolor [Lee 2018]
- the enzyme liberates cellobiose and cellotriose from the nonreducing ends and requires at least four contiguous beta-1,4-linked glucosyl units for a substrate but does not recognize sulforhodamine-conjugated 1-amino-1-deoxyglucitol. ulforhodamine-conjugated cellotetraose, carboxymethylcellulose, hydroxyethyl cellulose, xylan, and mannan are no substrates; Pyricularia oryzae [Takahashi 2010]
- 2,4-dinitrophenyl cellobiose + H2O -> 2,4-dinitrophenol + cellobiose; Thermobifida fusca [Vuong 2009b]
- 2-chloro-4-nitrophenyl-beta-D-cellotrioside + H2O -> 2-chloro-4-nitrophenol + ?; Rasamsonia emersonii [Tuohy 2002]
- 2-chloronitrophenyl-beta-D-lactoside + H2O -> ?; Acetivibrio thermocellus [Bhat 2001]
- 4-methylumbelliferyl beta-cellobioside + H2O -> 4-methylumbelliferol + cellobiose (substrate binding analysis of wild-type enzyme and mutant D274A, mutant D274A binds 4-methylumbelliferyl beta-cellobioside to approximately the same extent as the wild-type, overview); Thermobifida fusca [Vuong 2009b]
- 4-methylumbelliferyl beta-D-cellobioside + H2O -> 4-methylumbelliferol + beta-D-cellobiose; Phanerodontia chrysosporium [Howard 2005a, Howard 2005b]
- 4-methylumbelliferyl beta-D-cellobioside + H2O -> 4-methylumbelliferone + beta-D-cellobiose; Caldicellulosiruptor saccharolyticus [Saul 1990]
- 4-methylumbelliferyl beta-D-cellobioside + H2O -> 4-methylumbelliferone + cellobiose; Thermochaetoides thermophila, Neocallimastix patriciarum, Aspergillus nidulans, Aspergillus nidulans ATCC 38163, Trichoderma virens, Trichoderma virens UKM1 [Thompson 2012, Wang 2013, Gavlighi 2013, Wahab 2019]
- 4-methylumbelliferyl beta-D-cellobioside + H2O -> ?; Thermotoga sp., Thermotoga sp. FjSS3-B.1 [Ruttersmith 1991]
- 4-methylumbelliferyl beta-D-lactopyranoside + H2O -> 4-methylumbelliferone + lactose; Aspergillus nidulans, Aspergillus nidulans ATCC 38163 [Gavlighi 2013]
- 4-methylumbelliferyl beta-D-lactoside + H2O -> 4-methylumbelliferol + beta-D-lactose; Phanerodontia chrysosporium [Howard 2005a, Howard 2005b]
- 4-methylumbelliferyl-beta-D-cellobioside + H2O -> 4-methylumbelliferol + cellobiose; Trichoderma viride [Tatsumi 2006]
- 4-methylumbelliferyl-beta-D-cellobioside + H2O -> ?; Acetivibrio thermocellus [Bhat 2001]
- 4-methylumbelliferyl-beta-D-cellohexaoside + H2O -> ?; Acetivibrio thermocellus [Bhat 2001]
- 4-methylumbelliferyl-beta-D-cellopentaoside + H2O -> ?; Acetivibrio thermocellus [Bhat 2001]
- 4-methylumbelliferyl-beta-D-cellotetraoside + H2O -> ?; Acetivibrio thermocellus [Bhat 2001]
- 4-methylumbelliferyl-beta-D-cellotrioside + H2O -> ?; Acetivibrio thermocellus [Bhat 2001]
- 4-methylumbelliferyl-beta-D-oligoglucosides + H2O -> ? (enzyme preferentially cleaves the second or the fourth glycosidic bond, cleaves the second bond between putative sub-sites -2 and -1 or +1 and +2, cleaves the fourth bond between putative sub-sites -1 and +1); Acetivibrio thermocellus [Bhat 2001]
- 4-nitrophenyl beta-cellobioside + H2O -> 4-nitrophenol + beta-cellobiose; Phanerodontia chrysosporium [Howard 2005a, Howard 2005b]
- 4-nitrophenyl beta-D-cellobioside + H2O -> 4-nitrophenol + beta-D-cellobiose; Trichoderma reesei, Trichoderma reesei QM9414, Penicillium chrysogenum, Penicillium chrysogenum FS010 [Kipper 2005, Hou 2007]
- 4-nitrophenyl beta-D-cellobioside + H2O -> 4-nitrophenol + beta-D-cellobiose (substrate of wild-type enzyme and recombinant Cex-RsaA fusion mutant); Cellulomonas fimi [Duncan 2005]
- 4-nitrophenyl beta-D-cellobioside + H2O -> 4-nitrophenol + cellobiose; Acetivibrio thermocellus, Chrysosporium lucknowense, Chrysosporium lucknowense UV18-25, Trichoderma reesei, Caldicellulosiruptor saccharolyticus, Halorhabdus utahensis, Halorhabdus utahensis DSM 12940, Rasamsonia emersonii, Trichoderma virens, Trichoderma virens UKM1, Thermotoga petrophila [Bhat 2001, Gusakov 2007, Gao 2010, Park 2011, Zhang 2011, Tuohy 2002, Wahab 2019, Haq 2018]
- 4-nitrophenyl beta-D-cellobioside + H2O -> 4-nitrophenol + cellobiose (100% activity, highly preferred substrate); Fomitopsis pinicola [Shin 2010]
- 4-nitrophenyl beta-D-cellobioside + H2O -> 4-nitrophenol + cellobiose (best substrate); Talaromyces purpureogenus, Talaromyces purpureogenus KJS506 [Lee 2011]
- 4-nitrophenyl beta-D-cellobioside + H2O -> 4-nitrophenol + D-cellobiose; Thermoascus aurantiacus [Xin 2015]
- 4-nitrophenyl beta-D-galactopyranoside + H2O -> 4-nitrophenol + D-galactopyranose (0.26% activity compared to 4-nitrophenyl beta-D-cellobioside); Fomitopsis pinicola [Shin 2010]
- 4-nitrophenyl beta-D-glucopyranoside + H2O -> 4-nitrophenol + D-glucopyranose (0.11% activity compared to 4-nitrophenyl beta-D-cellobioside); Fomitopsis pinicola, Fomitopsis pinicola KMJ812 [Shin 2010]
- 4-nitrophenyl beta-D-lactopyranoside + H2O -> 4-nitrophenol + beta-D-lactopyranose; Talaromyces pinophilus, Trichoderma virens, Trichoderma virens UKM1 [Nakabayashi 2019, Wahab 2019]
- 4-nitrophenyl beta-D-lactoside + H2O -> 4-nitrophenol + lactose; Thermothelomyces thermophilus, Thermothelomyces thermophilus ATCC 42464 [Fracheboud 1989]
- 4-nitrophenyl beta-D-lactoside + H2O -> 4-nitrophenol + lactose (42.1% activity compared to 4-nitrophenyl beta-D-cellobioside); Fomitopsis pinicola [Shin 2010]
- 4-nitrophenyl beta-D-mannopyranoside + H2O -> 4-nitrophenol + D-mannopyranose (0.64% activity compared to 4-nitrophenyl beta-D-cellobioside); Fomitopsis pinicola [Shin 2010]
- 4-nitrophenyl beta-D-xylopyranoside + H2O -> 4-nitrophenol + D-xylopyranose (0.64% activity compared to 4-nitrophenyl beta-D-cellobioside); Fomitopsis pinicola [Shin 2010]
- 4-nitrophenyl beta-lactoside + H2O -> 4-nitrophenol + ?; Trichoderma reesei [von Ossowski 2003]
- 4-nitrophenyl beta-lactoside + H2O -> 4-nitrophenol + beta-lactose; Phanerodontia chrysosporium [Howard 2005a, Howard 2005b]
- 4-nitrophenyl cellobioside + H2O -> 4-nitrophenol + cellobiose; Acetivibrio thermocellus, Acetivibrio thermocellus JW20 [Kataeva 2002, Kataeva 2004]
- 4-nitrophenyl cellopentaoside + H2O -> 4-nitrophenol + cellobiose + D-glucose; Acetivibrio thermocellus [Kataeva 2002]
- 4-nitrophenyl cellopentaoside + H2O -> cellobiose + 4-nitrophenyl cellotrioside; Streptomyces coelicolor [Lee 2018]
- 4-nitrophenyl cellotetraoside + H2O -> cellobiose + 4-nitrophenyl cellobioside; Acetivibrio thermocellus, Streptomyces coelicolor [Kataeva 2002, Lee 2018]
- 4-nitrophenyl cellotrioside + H2O -> 4-nitrophenol + cellobiose + D-glucose; Acetivibrio thermocellus [Kataeva 2002]
- 4-nitrophenyl lactoside + H2O -> 4-nitrophenol + lactose; Trichoderma reesei [Momeni 2015]
- 4-nitrophenyl-beta-D-lactoside -> 4-nitrophenol + lactose; Rasamsonia emersonii [Tuohy 2002]
- acid-swollen avicel + H2O -> cellobiose + cellotriose; Orpinomyces sp., Orpinomyces sp. Y102 [Chen 2014]
- agarose + H2O -> ? (about 40% activity compared to Avicel); Streptomyces coelicolor [Lee 2018]
- agarose + H2O -> ? (low activity); Streptomyces coelicolor [Lee 2018]
- alpha-cellobiosyl fluoride + H2O -> fluoride + cellobiose; Humicola insolens, Trichoderma reesei [Becker 2000]
- avicel + H2O -> ?; Phanerodontia chrysosporium, Irpex lacteus, Trichoderma sp., Talaromyces purpureogenus, Talaromyces purpureogenus KJS506, Humicola insolens, Trichoderma reesei, Thermothelomyces thermophilus, Thermothelomyces thermophilus JCP 1-4, Aspergillus niger, Aspergillus niger ATCC 64973, Talaromyces pinophilus, Trichoderma virens, Trichoderma virens UKM1 [Howard 2005a, Howard 2005b, Toda 2005, Zhang 2006, Lee 2011, Wu 2013a, de Cassia Pereira 2015, Du 2018, Christensen 2018, Nakabayashi 2019, Wahab 2019]
- avicel + H2O -> ? (26.9% activity compared to 4-nitrophenyl beta-D-cellobioside); Fomitopsis pinicola [Shin 2010]
- avicel + H2O -> ? (cellobiohydrolase I when acting on Avicel, is not perfectly processive, the cellulose chain is released from the active site after 5-10 cellobiose units have been cleaved off. Adsorption of endoglucanase II and cellobiohydrolase I iss mutually negatively affected by the presence of the other enzyme. This can be the result of (i) depletion (hydrolysis) of common binding sites or (ii) competition for (occupation of) common adsorption sites. Importance of competition is shown by the concentration dependence of the observed decrease in adsorption. Cellobiohydrolase I is competing more efficiently for the binding sites than endoglucanase II. Adsorption results indicate that, besides common adsorption sites (for which endoglucanase II and cellobiohydrolase I compete), the enzymes have specific sites as well); Trichoderma reesei [Medve 1998]
- avicel + H2O -> ? (microcrystalline cellulose); Trichoderma reesei, Phanerodontia chrysosporium, Humicola insolens [Gao 2010, Heinzelman 2009a]
- avicel + H2O -> ? (shows a synergistic effect in the degradation of avicel when the enzyme acts together with either cellobiohydrolase I (Ex-1) or endoglucanase (En-1) produced by Irpex lacteus MC-2); Irpex lacteus, Irpex lacteus MC-2 [Toda 2008]
- avicel + H2O -> cellobiose; Cellulomonas uda, Talaromyces purpureogenus, Penicillium sp., Fusarium oxysporum, Acetivibrio thermocellus, Acetivibrio thermocellus CBH III, Thermoclostridium stercorarium, Coprinopsis cinerea, Coprinopsis cinerea 5338 [Nakamura 1988, Kamagata 1986, Funaguma 1986, Mishra 1983, Singh 1993, Bronnenmeier 1991, Kurakata 2009]
- avicel + H2O -> cellobiose (191% activity compared to cellulose); Pyricularia oryzae [Takahashi 2010]
- avicel + H2O -> cellobiose (high activity); Streptomyces coelicolor [Lee 2018]
- avicel + H2O -> cellobiose (highest activity); Streptomyces coelicolor [Lee 2018]
- avicel + H2O -> cellobiose (low specific activity); Neocallimastix patriciarum, Neocallimastix patriciarum J11 [Wang 2013]
- avicel + H2O -> cellobiose (product: plus traces of cellotriose); Irpex lacteus [Kanda 1988]
- avicel + H2O -> cellobiose + ?; Chrysosporium lucknowense, Chrysosporium lucknowense UV18-25, Trichocladium griseum, Trichoderma reesei, Caldicellulosiruptor saccharolyticus, Humicola insolens, Thermochaetoides thermophila, Rasamsonia emersonii, Aspergillus nidulans, Aspergillus nidulans ATCC 38163 [Gusakov 2007, Takashima 2007, Gundllapalli 2007, Park 2011, Wu 2013b, Tuohy 2002, Gavlighi 2013]
- avicel + H2O -> D-glucose + ? (microcrystalline cellulose, Avicel PH-101, at 2%); Thermoascus aurantiacus [Xin 2015]
- Avicel PH-101 + H2O -> ?; Trichoderma reesei, Trichoderma reesei QM9414 [Boonvitthya 2013]
- Avicel PH101 + H2O -> cellobiose + ?; Trichoderma reesei [Guo 2013]
- barley beta-glucan + H2O -> ?; Orpinomyces sp., Orpinomyces sp. Y102 [Chen 2014]
- barley beta-glucan + H2O -> ? (highest specific activity); Neocallimastix patriciarum, Neocallimastix patriciarum J11 [Wang 2013]
- barley straw + H2O -> ?; Trichoderma reesei [Rosgaard 2007]
- beechwood xylan + H2O -> ? (about 20% activity compared to Avicel); Streptomyces coelicolor [Lee 2018]
- beechwood xylan + H2O -> ? (low activity); Streptomyces coelicolor [Lee 2018]
- beta-cellobiosyl fluoride + H2O -> fluoride + cellobiose; Humicola insolens, Trichoderma reesei [Becker 2000]
- beta-D-glucan + H2O -> ? (highest activity); Thermochaetoides thermophila, Thermochaetoides thermophila DSM 1495 [Han 2018b]
- beta-glucan + H2O -> ? (227% activity compared to cellulose); Pyricularia oryzae [Takahashi 2010]
- beta-glucan + H2O -> ? (low activity); Streptomyces coelicolor [Lee 2018]
- beta-glucan + H2O -> cellobiose (low activity); Streptomyces coelicolor [Lee 2018]
- carboxymethyl cellulose + H2O -> ?; Phanerodontia chrysosporium, Irpex lacteus, Irpex lacteus MC-2, Caldicellulosiruptor saccharolyticus, Orpinomyces sp., Orpinomyces sp. Y102, Xanthomonas oryzae pv. oryzae, Xanthomonas oryzae pv. oryzae BXO43 [Howard 2005a, Howard 2005b, Toda 2005, Toda 2008, Park 2011, Chen 2014, Tran 2013, Tayi 2018]
- carboxymethyl cellulose + H2O -> ? (low specific activity); Neocallimastix patriciarum, Neocallimastix patriciarum J11 [Wang 2013]
- carboxymethyl cellulose + H2O -> ? (lowest activity); Thermochaetoides thermophila, Thermochaetoides thermophila DSM 1495 [Han 2018b]
- carboxymethyl cellulose + H2O -> cellobiose (97% activity compared to Avicel); Streptomyces coelicolor [Lee 2018]
- carboxymethyl cellulose + H2O -> cellobiose + ?; Halorhabdus utahensis, Halorhabdus utahensis DSM 12940 [Zhang 2011]
- carboxymethyl cellulose + H2O -> cellobiose + ? (high activity); Streptomyces coelicolor [Lee 2018]
- carboxymethylcellulose + H2O -> ? (0.26% activity compared to 4-nitrophenyl beta-D-cellobioside); Fomitopsis pinicola [Shin 2010]
- carboxymethylcellulose + H2O -> cellobiose + ?; Penicillium sp., Thermoclostridium stercorarium, Thermotoga sp., Thermotoga sp. FjSS3-B.1, Trichoderma reesei, Thermobifida fusca, Thermochaetoides thermophila [Funaguma 1986, Bronnenmeier 1991, Ruttersmith 1991, Gundllapalli 2007, Vuong 2009b, Ganju 1989]
- carboxymethylcellulose + H2O -> cellobiose + ? (little activity); Trichoderma koningii [Wood 1972]

Enzyme: EC 3.2.1.91: cellulose 1,4-beta-cellobiosidase (non-reducing end).
Protein:
- E3 (Q60029); Thermobifida fusca [Sandgren 2013]
- G0SD43; Thermochaetoides thermophila [Thompson 2012]
- Huta_2387 (C7NVN0); Halorhabdus utahensis, Halorhabdus utahensis DSM 12940 [Zhang 2011]
- Q12621; Trichocladium griseum [Takashima 2007]
- Q4JQF8; Thermochaetoides thermophila [Heinzelman 2009b]
- SCO6546 (O86728); Streptomyces coelicolor [Lee 2018]
- THITE_126432 (G2QW39); Thermothielavioides terrestris, Thermothielavioides terrestris ATCC 3808 [Woon 2016a]
- W8P6D0 (bifunctional beta 1,4-endoglucanase/cellobiohydrolase); Teredinibacter turnerae, Teredinibacter turnerae T7902 [Ekborg 2007]

References:
[Fracheboud 1989] Fracheboud, D.; Canevascini, G. Isolation, purification, and properties of the exocellulase from Sporotrichum (Chrysosporium) thermophile (1989), Enzyme Microb. Technol., 11, 220-229.
[Nakamura 1988] Nakamura, K.; Kitamura, K. Cellulases of Cellulomonas uda (1988), Methods Enzymol., 160, 211-216.
[Kanda 1988] Kanda, T.; Nisizawa, K. Exocellulase of Irpex lacteus (Polyporus tulipiferae) (1988), Methods Enzymol., 160, 403-408.
[Kamagata 1986] Kamagata, Y.; Sasaki, H.; Takao, S. Purification and some properties of two cellobiohydrolases from Penicillium purpurogenum (1986), J. Ferment. Technol., 64, 211-217.
[Funaguma 1986] Funaguma, T.; Tsuji, H.; Hara, A. Purification and some properties of cellulose 1,4-beta-cellobiosidase from a strain of Penicillium sp. (1986), J. Ferment. Technol., 64, 77-80.
[Mishra 1983] Mishra, C.; Vaidya, M.; Rao, M.; Deshpande, V. Purification and properties of two exocellobiohydrolases from a cellulolytic culture of Fusarium lini (1983), Enzyme Microb. Technol., 5, 430-434.
[Nummi 1983] Nummi, M.; Niku-Paavola, M.L.; Lappalainen, A.; Enari, T.M.; Raunio, V. Cellobiohydrolase from Trichoderma reesei (1983), Biochem. J., 215, 677-683.
[Wood 1972] Wood, T.M.; McCrae, S.I. The purification and properties of the C 1 component of Trichoderma koningii cellulase (1972), Biochem. J., 128, 1183-1192.
[Huang 1987] Huang, L.; Forsberg, C.W. Isolation of cellodextrinase from Bacteroides succinogenes (1987), Appl. Environ. Microbiol., 53, 1034-1041.
[Singh 1993] Singh, R.N.; Akimenko, V.K. Isolation of a cellobiohydrolase of Clostridium thermocellum capable of degrading natural crystalline substrates (1993), Biochem. Biophys. Res. Commun., 192, 1123-1130.
[Bronnenmeier 1991] Bronnenmeier, K.; Rucknagel, K.P.; Staudenbauer, W.L. Purification and properties of a novel type of exo-1,4-beta-glucanase (avicelase II) from the cellulolytic thermophile Clostridium stercorarium (1991), Eur. J. Biochem., 200, 379-385.
[Ruttersmith 1991] Ruttersmith, L.D.; Daniel, R.M. Thermostable cellobiohydrolase from the thermophilic eubacterium Thermotoga sp. strain FjSS3-B.1. Purification and properties (1991), Biochem. J., 277, 887-890.
[Bhat 2001] Bhat, S.; Owen, E.; Bhat, M.K. Isolation and characterisation of a major cellobiohydrolase (S8) and a major endoglucanase (S11) subunit from the cellulosome of Clostridium thermocellum (2001), Anaerobe, 7, 171-179.
[Kataeva 2002] Kataeva, I.A.; Seidel, R.D., 3rd; Shah, A.; West, L.T.; Li, X.L.; Ljungdahl, L.G. The fibronectin type 3-like repeat from the Clostridium thermocellum cellobiohydrolase CbhA promotes hydrolysis of cellulose by modifying its surface (2002), Appl. Environ. Microbiol., 68, 4292-4300.
[Becker 2000] Becker, D.; Johnson, K.S.; Koivula, A.; Schulein, M.; Sinnott, M.L. Hydrolyses of alpha- and beta-cellobiosyl fluorides by Cel6A (cellobiohydrolase II) of Trichoderma reesei and Humicola insolens (2000), Biochem. J., 345, 315-319.
[von Ossowski 2003] von Ossowski, I.; Stahlberg, J.; Koivula, A.; Piens, K.; Becker, D.; Boer, H.; Harle, R.; Harris, M.; Divne, C.; Mahdi, S.; Zhao, Y.; Driguez, H.; Claeyssens, M.; Sinnott, M.L.; Teeri, T.T. Engineering the exo-loop of Trichoderma reesei cellobiohydrolase, Cel7A. A comparison with Phanerochaete chrysosporium Cel7D (2003), J. Mol. Biol., 333, 817-829.
[Howard 2005a] Howard, R.L. Cloning and expression of Phanerochaete chrysosporium cellobiohydrolase (cbhl.2) (2005), Afr. J. Biotechnol., 4, 1180-1184.
[Howard 2005b] Howard, R.L. Refolding and characterization of a heterologous expressed Phanerochaete chrysosporium cellobiohydrolase (CBHl.2) (2005), Afr. J. Biotechnol., 4, 1185-1188.
[Duncan 2005] Duncan, G.; Tarling, C.A.; Bingle, W.H.; Nomellini, J.F.; Yamage, M.; Dorocicz, I.R.; Withers, S.G.; Smit, J. Evaluation of a new system for developing particulate enzymes based on the surface (S)-layer protein (RsaA) of Caulobacter crescentus: fusion with the beta-1,4-glycanase (Cex) from the cellulolytic bacterium Cellulomonas fimi yields a robust, catalytically active product (2005), Appl. Biochem. Biotechnol., 127, 95-110.
[Kipper 2005] Kipper, K.; Vaeljamaee, P.; Johansson, G. Processive action of cellobiohydrolase Cel7A from Trichoderma reesei is revealed as burst kinetics on fluorescent polymeric model substrates (2005), Biochem. J., 385, 527-535.
[Toda 2005] Toda, H.; Takada, S.; Amano, Y.; Kanda, T.; Okazaki, M.; Shimosaka, M. Expression of a cellobiohydrolase cDNA from the white rot fungus Irpex lacteus in Aspergillus oryzae (2005), J. Appl. Glycosci., 52, 23-26.
[Juhasz 2005] Juhasz, T.; Szengyel, Z.; Reczey, K.; Siika-Aho, M.; Viikari, L. Characterization of cellulases and hemicellulases produced by Trichoderma reesei on various carbon sources (2005), Process Biochem., 40, 3519-3525.
[Kataeva 2004] Kataeva, I.A.; Uversky, V.N.; Brewer, J.M.; Schubot, F.; Rose, J.P.; Wang, B.C.; Ljungdahl, L.G. Interactions between immunoglobulin-like and catalytic modules in Clostridium thermocellum cellulosomal cellobiohydrolase CbhA (2004), Protein Eng. Des. Sel., 17, 759-769.
[Hou 2007] Hou, Y.; Wang, T.; Long, H.; Zhu, H. Cloning, sequencing and expression analysis of the first cellulase gene encoding cellobiohydrolase 1 from a cold-adaptive Penicillium chrysogenum FS010 (2007), Acta Biochim. Biophys. Sin., 39, 101-107.
[Tatsumi 2006] Tatsumi, H.; Katano, H.; Ikeda, T. Kinetic analysis of enzymatic hydrolysis of crystalline cellulose by cellobiohydrolase using an amperometric biosensor (2006), Anal. Biochem., 357, 257-261.
[Ekborg 2007] Ekborg, N.A.; Morrill, W.; Burgoyne, A.M.; Li, L.; Distel, D.L. CelAB, a multifunctional cellulase encoded by Teredinibacter turnerae T7902T, a culturable symbiont isolated from the wood-boring marine bivalve Lyrodus pedicellatus (2007), Appl. Environ. Microbiol., 73, 7785-7788.
[Zhang 2006] Zhang, Y.H.; Lynd, L.R. A functionally based model for hydrolysis of cellulose by fungal cellulase (2006), Biotechnol. Bioeng., 94, 888-898.
[Gusakov 2007] Gusakov, A.V.; Salanovich, T.N.; Antonov, A.I.; Ustinov, B.B.; Okunev, O.N.; Burlingame, R.; Emalfarb, M.; Baez, M.; Sinitsyn, A.P. Design of highly efficient cellulase mixtures for enzymatic hydrolysis of cellulose (2007), Biotechnol. Bioeng., 97, 1028-1038.
[Rosgaard 2007] Rosgaard, L.; Pedersen, S.; Langston, J.; Akerhielm, D.; Cherry, J.R.; Meyer, A.S. Evaluation of minimal Trichoderma reesei cellulase mixtures on differently pretreated Barley straw substrates (2007), Biotechnol. Prog., 23, 1270-1276.
[Takashima 2007] Takashima, S.; Ohno, M.; Hidaka, M.; Nakamura, A.; Masaki, H.; Uozumi, T. Correlation between cellulose binding and activity of cellulose-binding domain mutants of Humicola grisea cellobiohydrolase 1 (2007), FEBS Lett., 581, 5891-5896.
[Gundllapalli 2007] Gundllapalli, S.B.; Pretorius, I.S.; Cordero Otero, R.R. Effect of the cellulose-binding domain on the catalytic activity of a beta-glucosidase from Saccharomycopsis fibuligera (2007), J. Ind. Microbiol. Biotechnol., 34, 413-421.
[Kurakata 2009] Kurakata, Y.; Tonozuka, T.; Liu, Y.; Kaneko, S.; Nishikawa, A.; Fukuda, K.; Yoshida, M. Heterologous expression, crystallization and preliminary X-ray characterization of CcCel6C, a glycoside hydrolase family 6 enzyme from the basidiomycete Coprinopsis cinerea (2009), Acta Crystallogr. Sect. F, 65, 140-143.
[Toda 2008] Toda, H.; Nagahata, N.; Amano, Y.; Nozaki, K.; Kanda, T.; Okazaki, M.; Shimosaka, M. Gene cloning of cellobiohydrolase II from the white rot fungus Irpex lacteus MC-2 and its expression in Pichia pastoris (2008), Biosci. Biotechnol. Biochem., 72, 3142-3147.
[Vuong 2009a] Vuong, T.V.; Wilson, D.B. Processivity, synergism, and substrate specificity of Thermobifida fusca Cel6B (2009), Appl. Environ. Microbiol., 75, 6655-6661.
[Gao 2010] Gao, D.; Chundawat, S.P.; Krishnan, C.; Balan, V.; Dale, B.E. Mixture optimization of six core glycosyl hydrolases for maximizing saccharification of ammonia fiber expansion (AFEX) pretreated corn stover (2010), Biores. Technol., 101, 2770-2781.
[Vuong 2009b] Vuong, T.V.; Wilson, D.B. The absence of an identifiable single catalytic base residue in Thermobifida fusca exocellulase Cel6B (2009), FEBS J., 276, 3837-3845.
[Heinzelman 2009a] Heinzelman, P.; Snow, C.D.; Smith, M.A.; Yu, X.; Kannan, A.; Boulware, K.; Villalobos, A.; Govindarajan, S.; Minshull, J.; Arnold, F.H. SCHEMA recombination of a fungal cellulase uncovers a single mutation that contributes markedly to stability (2009), J. Biol. Chem., 284, 26229-26233.
[Lee 2011] Lee, K.M.; Joo, A.R.; Jeya, M.; Lee, K.M.; Moon, H.J.; Lee, J.K. Production and characterization of cellobiohydrolase from a novel strain of Penicillium purpurogenum KJS506 (2011), Appl. Biochem. Biotechnol., 163, 25-39.
[Takahashi 2010] Takahashi, M.; Takahashi, H.; Nakano, Y.; Konishi, T.; Terauchi, R.; Takeda, T. Characterization of a cellobiohydrolase (MoCel6A) produced by Magnaporthe oryzae (2010), Appl. Environ. Microbiol., 76, 6583-6590.
[Park 2011] Park, J.I.; Kent, M.S.; Datta, S.; Holmes, B.M.; Huang, Z.; Simmons, B.A.; Sale, K.L.; Sapra, R. Enzymatic hydrolysis of cellulose by the cellobiohydrolase domain of CelB from the hyperthermophilic bacterium Caldicellulosiruptor saccharolyticus (2011), Biores. Technol., 102, 5988-5994.
[Shin 2010] Shin, K.; Kim, Y.H.; Jeya, M.; Lee, J.K.; Kim, Y.S. Purification and characterization of a thermostable cellobiohydrolase from Fomitopsis pinicola (2010), J. Microbiol. Biotechnol., 20, 1681-1688.
[Brunecky 2012] Brunecky, R.; Alahuhta, M.; Bomble, Y.J.; Xu, Q.; Baker, J.O.; Ding, S.Y.; Himmel, M.E.; Lunin, V.V. Structure and function of the Clostridium thermocellum cellobiohydrolase A X1-module repeat: enhancement through stabilization of the CbhA complex (2012), Acta Crystallogr. Sect. D, 68, 292-299.
[Thompson 2012] Thompson, A.J.; Heu, T.; Shaghasi, T.; Benyamino, R.; Jones, A.; Friis, E.P.; Wilson, K.S.; Davies, G.J. Structure of the catalytic core module of the Chaetomium thermophilum family GH6 cellobiohydrolase Cel6A (2012), Acta Crystallogr. Sect. D, 68, 875-882.
[Wu 2013a] Wu, I.; Heel, T.; Arnold, F.H. Role of cysteine residues in thermal inactivation of fungal Cel6A cellobiohydrolases (2013), Biochim. Biophys. Acta, 1834, 1539-1544.
[Ghattyvenkatakrishna 2013] Ghattyvenkatakrishna, P.K.; Alekozai, E.M.; Beckham, G.T.; Schulz, R.; Crowley, M.F.; Uberbacher, E.C.; Cheng, X. Initial recognition of a cellodextrin chain in the cellulose-binding tunnel may affect cellobiohydrolase directional specificity (2013), Biophys. J., 104, 904-912.
[Wu 2013b] Wu, I.; Arnold, F.H. Engineered thermostable fungal Cel6A and Cel7A cellobiohydrolases hydrolyze cellulose efficiently at elevated temperatures (2013), Biotechnol. Bioeng., 110, 1874-1883.
[Sandgren 2013] Sandgren, M.; Wu, M.; Karkehabadi, S.; Mitchinson, C.; Kelemen, B.R.; Larenas, E.A.; Stahlberg, J.; Hansson, H. The structure of a bacterial cellobiohydrolase: the catalytic core of the Thermobifida fusca family GH6 cellobiohydrolase Cel6B (2013), J. Mol. Biol., 425, 622-635.
[Boonvitthya 2013] Boonvitthya, N.; Bozonnet, S.; Burapatana, V.; ODonohue, M.J.; Chulalaksananukul, W. Comparison of the heterologous expression of Trichoderma reesei endoglucanase II and cellobiohydrolase II in the yeasts Pichia pastoris and Yarrowia lipolytica (2013), Mol. Biotechnol., 54, 158-169.
[Wang 2013] Wang, H.C.; Chen, Y.C.; Huang, C.T.; Hseu, R.S. Cloning and characterization of a thermostable and pH-stable cellobiohydrolase from Neocallimastix patriciarum J11 (2013), Protein Expr. Purif., 90, 153-159.
[Saul 1990] Saul, D.J.; Williams, L.C.; Grayling, R.A.; Chamley, L.W.; Love, D.R.; Bergquist, P.L. celB, a gene coding for a bifunctional cellulase from the extreme thermophile "Caldocellum saccharolyticum" (1990), Appl. Environ. Microbiol., 56, 3117-3124.
[Chen 2014] Chen, Y.C.; Chen, W.T.; Liu, J.C.; Tsai, L.C.; Cheng, H.L. A highly active beta-glucanase from a new strain of rumen fungus Orpinomyces sp. Y102 exhibits cellobiohydrolase and cellotriohydrolase activities (2014), Biores. Technol., 170, 513-521.
[Woon 2016a] Woon, J.; Mackeen, M.M.; Sudin, A.; Mahadi, N.; Illias, R.; Murad, A.; Bakar, F. Production of an oligosaccharide-specific cellobiohydrolase from the thermophilic fungus Thielavia terrestris (2016), Biotechnol. Lett., 38, 825-832.
[Zhang 2011] Zhang, T.; Datta, S.; Eichler, J.; Ivanova, N.; Axen, S.D.; Kerfeld, C.A.; Chen, F.; Kyrpides, N.; Hugenholtz, P.; Cheng,J.-F.; Sale, K.L.; Simmons, B.; Rubin, E. Identification of a haloalkaliphilic and thermostable cellulase with improved ionic liquid tolerance (2011), Green Chem., 13, 2083.
[Heinzelman 2009b] Heinzelman, P.; Snow, C.D.; Wu, I.; Nguyen, C.; Villalobos, A.; Govindarajan, S.; Minshull, J.; Arnold, F.H. A family of thermostable fungal cellulases created by structure-guided recombination (2009), Proc. Natl. Acad. Sci. USA, 106, 5610-5615.
[Ganju 1989] Ganju, R.K.; Murthy, S.K.; Vithayathil, P.J. Purification and characterization of two cellobiohydrolases from Chaetomium thermophile var. coprophile (1989), Biochim. Biophys. Acta, 993, 266-274 .
[de Cassia Pereira 2015] de Cassia Pereira, J.; Paganini Marques, N.; Rodrigues, A.; Brito de Oliveira, T.; Boscolo, M.; da Silva, R.; Gomes, E.; Bocchini Martins, D.A. Thermophilic fungi as new sources for production of cellulases and xylanases with potential use in sugarcane bagasse saccharification (2015), J. Appl. Microbiol., 118, 928-939 .
[Lee 2018] Lee, C.R.; Chi, W.J.; Lim, J.H.; Dhakshnamoorthy, V.; Hong, S.K. Expression and characterization of the processive exo-beta-1,4-cellobiohydrolase SCO6546 from Streptomyces coelicolor A(3) (2018), J. Basic Microbiol., 58, 310-321 .
[Hayashida 1988] Hayashida, S.; Mo, K.; Hosoda, A. Production and characteristics of avicel-digesting and non-avicel-digesting cellobiohydrolases from Aspergillus ficum (1988), Appl. Environ. Microbiol., 54, 1523-1529 .
[Tuohy 2002] Tuohy, M.G.; Walsh, D.J.; Murray, P.G.; Claeyssens, M.; Cuffe, M.M.; Savage, A.V.; Coughlan, M.P. Kinetic parameters and mode of action of the cellobiohydrolases produced by Talaromyces emersonii (2002), Biochim. Biophys. Acta, 1596, 366-380 .
[Guo 2013] Guo, J.; Catchmark, J.M. Binding specificity and thermodynamics of cellulose-binding modules from Trichoderma reesei Cel7A and Cel6A (2013), Biomacromolecules, 14, 1268-1277 .
[Medve 1998] Medve, J.; Karlsson, J.; Lee, D.; Tjerneld, F. Hydrolysis of microcrystalline cellulose by cellobiohydrolase I and endoglucanase II from Trichoderma reesei Adsorption, sugar production pattern, and synergism of the enzymes (1998), Biotechnol. Bioeng., 59, 621-634 .
[Gavlighi 2013] Gavlighi, H.A.; Meyer, A.S.; Mikkelsen, J.D. Enhanced enzymatic cellulose degradation by cellobiohydrolases via product removal (2013), Biotechnol. Lett., 35, 205-212 .
[Tran 2013] Tran, C.; Nosworthy, N.; Kondyurin, A.; McKenzie, D.; Bilek, M. CelB and beta-glucosidase immobilization for carboxymethyl cellulose hydrolysis (2013), RSC Adv., 3, 23604-23611 .
[Du 2018] Du, J.; Zhang, X.; Li, X.; Zhao, J.; Liu, G.; Gao, B.; Qu, Y. The cellulose binding region in Trichoderma reesei cellobiohydrolase I has a higher capacity in improving crystalline cellulose degradation than that of Penicillium oxalicum (2018), Biores. Technol., 266, 19-25 .
[Christensen 2018] Christensen, S.J.; Kari, J.; Badino, S.F.; Borch, K.; Westh, P. Rate-limiting step and substrate accessibility of cellobiohydrolase Cel6A from Trichoderma reesei (2018), FEBS J., 285, 4482-4493 .
[Han 2018b] Han, C.; Li, W.; Hua, C.; Sun, F.; Bi, P.; Wang, Q. Enhancement of catalytic activity and thermostability of a thermostable cellobiohydrolase from Chaetomium thermophilum by site-directed mutagenesis (2018), Int. J. Biol. Macromol., 116, 691-697 .
[Tayi 2018] Tayi, L.; Kumar, S.; Nathawat, R.; Haque, A.S.; Maku, R.V.; Patel, H.K.; Sankaranarayanan, R.; Sonti, R.V. A mutation in an exoglucanase of Xanthomonas oryzae pv. oryzae, which confers an endo mode of activity, affects bacterial virulence, but not the induction of immune responses, in rice (2018), Mol. Plant Pathol., 19, 1364-1376 .
[Nakabayashi 2019] Nakabayashi, M.; Kamachi, S.; Malle, D.; Yanamoto, T.; Kishishita, S.; Fujii, T.; Inoue, H.; Ishikawa, K. Construction of thermostable cellobiohydrolase I from the fungus Talaromyces cellulolyticus by protein engineering (2019), Protein Eng. Des. Sel., 32, 33-40 .
[Wahab 2019] Wahab, A.F.F.A.; Abdul Karim, N.A.; Ling, J.G.; Hasan, N.S.; Yong, H.Y.; Bharudin, I.; Kamaruddin, S.; Abu Bakar, F.D.; Murad, A.M.A. Functional characterisation of cellobiohydrolase I (Cbh1) from Trichoderma virens UKM1 expressed in Aspergillus niger (2019), Protein Expr. Purif., 154, 52-61 .
[Haq 2018] Haq, I.U.; Tahir, S.F.; Aftab, M.N.; Akram, F.; Asad-Ur-Rehman, F.; Nawaz, A.; Mukhtar, H. Purification and characterization of a thermostable cellobiohydrolase from Thermotoga petrophila (2018), Protein Pept. Lett., 25, 1003-1014 .
[Tegl 2016] Tegl, G.; Oehlknecht, C.; Vielnascher, R.; Rollett, A.; Hofinger-Horvath, A.; Kosma, P.; Guebitz, G. Cellobiohydrolases produce different oligosaccharides from chitosan (2016), Biomacromolecules, 17, 2284-2292 .
[Woon 2016b] Woon, J.; Mackeen, M.; Sudin, A.; Mahadi, N.; Illias, R.; Murad, A.; Bakar, F. Production of an oligosaccharide-specific cellobiohydrolase from the thermophilic fungus Thielavia terrestris (2016), Biotechnol. Lett., 38, 825-832 .
[Xin 2015] Xin, D.; Ge, X.; Sun, Z.; Viikari, L.; Zhang, J. Competitive inhibition of cellobiohydrolase I by manno-oligosaccharides (2015), Enzyme Microb. Technol., 68, 62-68 .
[Momeni 2015] Momeni, M.; Ubhayasekera, W.; Sandgren, M.; Stahlberg, J.; Hansson, H. Structural insights into the inhibition of cellobiohydrolase Cel7A by xylo-oligosaccharides (2015), FEBS J., 282, 2167-2177 .